Pathway: coenzyme F420 biosynthesis
Organism: Methanocorpusculum labreanum (strain ATCC 43576 / DSM 4855 / Z)

Class: Cofactor biosynthesis

Member: 2-phospho-L-lactate guanylyltransferase, gene cofC (Mlab_1358), UniProt A2ST69, EC 2.7.7.68
  (2S)-2-phospholactate + GTP + H(+) = (2S)-lactyl-2-diphospho-5'-guanosine + diphosphate [RHEA:63424]
  Function: Guanylyltransferase that catalyzes the activation of (2S)-2-phospholactate (2-PL) as (2S)-lactyl-2-diphospho-5'-guanosine, via the condensation of 2-PL with GTP. It is involved in the biosynthesis of coenzyme F420, a hydride carrier cofactor.
  Evidence for the pathway: by sequence model
Member: 2-phospho-L-lactate transferase, gene cofD (Mlab_0152), UniProt A2SPS3, EC 2.7.8.28
  (2S)-lactyl-2-diphospho-5'-guanosine + 7,8-didemethyl-8-hydroxy-5-deazariboflavin = oxidized coenzyme F420-0 + GMP + H(+) [RHEA:63444]
  Cofactors: Mg(2+)
  Function: Catalyzes the transfer of the 2-phospholactate moiety from (2S)-lactyl-2-diphospho-5'-guanosine to 7,8-didemethyl-8-hydroxy-5-deazariboflavin (FO) with the formation of oxidized coenzyme F420-0 and GMP.
  Evidence for the pathway: by sequence model
